Receptor: Lrfn3
Organism: Mus musculus
Protein name: Leucine-rich repeat and fibronectin type-III domain-containing protein 3

Ligands in cell-cell communication lists:
- Lrfn3 (Leucine-rich repeat and fibronectin type-III domain-containing protein 3): listed by ConnectomeDB2025; PMID 18227064